Complex: Importin complex, KPNA7 variant
Organism: Mus musculus
Complex Portal accession: CPX-1067
Also called: IMA8-IMB1 complex; Karyopherin complex; Importin complex alpha8-beta1
Assembly: Heterodimer

A nuclear import complex that functions as a nuclear import receptor for proteins containing a nuclear localisation signal (NLS). Subunit Kpna7 specifically and directly binds to substrates containing either a simple or bipartite NLS motif. Docking of the importin/substrate complex to the nuclear pore complex (NPC) is mediated by Kpnb1. Kpnb1 binds to nucleoporin FxFG repeats and the complex is subsequently translocated through the pore by an energy requiring, Ran-dependent mechanism. At the nucleoplasmic side of the NPC, Ran-GTP (P62827) binds to Kpnb1, the three components separate and Kpna7 and Kpnb1 are re-exported from the nucleus to the cytoplasm where GTP is hydrolysed. The directionality of nuclear import is thought to be conferred by an asymmetric distribution of the GTP- and GDP-bound forms of Ran between the cytoplasm and nucleus.

Properties: The N-terminal importin-beta-binding (IBB) domain of the alpha chain also contains the nuclear targeting signal. The beta chain interacts with Ran via its N-terminal HEAT domains and with the IBB domain of the alpha chain via its C-terminus. It probably binds the nuclear pore complex via several of its HEAT domains.

Gene Ontology: nuclear import signal receptor activity (GO:0061608); NLS-dependent protein nuclear import complex (GO:0042564); cytosol (GO:0005829); nucleoplasm (GO:0005654); protein import into nucleus (GO:0006606)

Components:
1. Kpna7 (Importin subunit alpha-8, UniProt C0LLJ0), 1 copy
2. Kpnb1 (Importin subunit beta-1, UniProt P70168), 1 copy

Evidence: biological system reconstruction evidence based on orthology evidence used in manual assertion (ECO:0005544)
References: PMID 20818336, PMID 26173234, PMID 20701745